Pentose Phosphate Cycle

Organism: Plasmodium falciparum 3D7
Source: Malaria Parasite Metabolic Pathways (MPMP)

Proteins in the map:
- 6-Phosphoglucolactonase: PF3D7_1453800 (glucose-6-phosphate dehydrogenase-6-phosphogluconolactonase)
- 6-phosphogluconate dehydrogenase: PF3D7_1454700 (6-phosphogluconate dehydrogenase, decarboxylating, putative)
- ADP-ribose diphosphatase: PF3D7_1448800 (Appr-1-p processing domain protein)
- Deoxyribose-phosphate aldolase: PF3D7_1021600 (deoxyribose-phosphate aldolase, putative)
- Glucose-6P dehydrogenase: PF3D7_1453800 (glucose-6-phosphate dehydrogenase-6-phosphogluconolactonase)
- Phosphoglucomutase: PF3D7_1012500 (phosphoglucomutase, putative)
- Ribosephosphate isomerase: PF3D7_0514600 (ribose-5-phosphate isomerase)
- Ribosephosphate pyrophosphokinase: PF3D7_1325100 (phosphoribosylpyrophosphate synthetase)
- Ribosephosphate pyrophosphokinase: PF3D7_1327800 (ribose-phosphate pyrophosphokinase, putative)
- Ribulose-phosphate 3-epimerase: PF3D7_1219900 (ribulose-phosphate 3-epimerase, putative)
- Transketolase: PF3D7_0610800 (transketolase)

Category: Biochemistry > Carbohydrates
